Organism: Caenorhabditis elegans

Components:
- efl-2 (Transcription factor efl-2, UniProt A5HWA8)
- dpl-1 (Transcription factor dpl-1, UniProt Q22703)

Evidence: physical interaction evidence used in manual assertion (ECO:0000353); intact:EBI-2420683
References: PMID 17881492, PMID 11463372

Complex: E2F2-DP1 transcription factor complex
Complex Portal accession: CPX-1145
Also called: E2F2-DP1 complex

Probable transcription factor complex which binds DNA through the E2 recognition site, 5'-TTTC[CG]CGC-3', typically associated with the promoters of genes active in S phase, activating genes that stimulate DNA synthesis and cell cycle advancement. Regulates the expression of genes such as ced-3 and ced-4, which are involved in programmed cell death in germ cells.

Gene Ontology: regulation of apoptotic process (GO:0042981); regulation of transcription from RNA polymerase II promoter (GO:0006357); RNA polymerase II transcription factor complex (GO:0090575)